Ortholog: F-type H+-transporting ATPase subunit a
KEGG ortholog K02126
Symbol: ATPeF0A, MTATP6, ATP6

Pathways
- Oxidative phosphorylation (map00190)
- Metabolic pathways (map01100)
- Thermogenesis (map04714)
- Alzheimer disease (map05010)
- Parkinson disease (map05012)
- Amyotrophic lateral sclerosis (map05014)
- Huntington disease (map05016)
- Prion disease (map05020)
- Pathways of neurodegeneration - multiple diseases (map05022)
- Chemical carcinogenesis - reactive oxygen species (map05208)
- Diabetic cardiomyopathy (map05415)

Modules
- F-type ATPase, eukaryotes (M00158)

Diseases
- Leber hereditary optic atrophy (H00068)
- Infantile bilateral striatal necrosis (H01177)
- Leigh syndrome (H01354)
- Kearns-Sayre syndrome (H01355)
- NARP syndrome (H01363)
- ATP synthase deficiency (H01369)

Functional classification
- KEGG Orthology (KO) > Brite Hierarchies > Protein families: genetic information processing > Mitochondrial biogenesis
- Mitochondrial biogenesis > Mitochondrial DNA transcription, translation, and replication factors > Mitochondrial DNA-encoded proteins > F-type ATPase

Genes in model organisms
- Homo sapiens (human): MT-ATP6
- Mus musculus (house mouse): mt-Atp6
- Drosophila melanogaster (fruit fly): ATP6
- Caenorhabditis elegans (nematode): ATP6
- Saccharomyces cerevisiae (budding yeast): ATP6
- Arabidopsis thaliana (thale cress): AT2G07741, atp6
- Rattus norvegicus (rat): mt-Atp6
- Danio rerio (zebrafish): mt-atp6
- Schizosaccharomyces pombe (fission yeast): atp6, ScpofMp06
- Oryza sativa japonica (Japanese rice): 112937002, atp6

Cross-references
- COG: COG0356
- TC: 3.A.2.1

References
- Burrage LC et al. Mitochondrial myopathy, lactic acidosis, and sideroblastic anemia (MLASA) plus associated with a novel de novo mutation (m.8969G>A) in the mitochondrial encoded ATP6 gene. Mol Genet Metab 113:207-12 (2014) doi:10.1016/j.ymgme.2014.06.004
